A lipid-related gene of Arabidopsis thaliana (LIPID MAPS Proteome Database).

EC Number: 1.14.11.18
Catalytic Activity: Phytanoyl-CoA + 2-oxoglutarate + O(2) = 2- hydroxyphytanoyl-CoA + succinate + CO(2).
Cofactor: Name=Fe cation; Xref=ChEBI:CHEBI:24875; Evidence={ECO:0000250};
Cofactor: Name=L-ascorbate; Xref=ChEBI:CHEBI:38290; Evidence={ECO:0000250};
Disruption Phenotype: No visible phenotypes under normal growth conditions. {ECO:0000269 PubMed:21788362}.
Function: Converts phytanoyl-CoA to 2-hydroxyphytanoyl-CoA. {ECO:0000269 PubMed:21788362}.
Pathway: Lipid metabolism; fatty acid metabolism.
Similarity: Belongs to the PhyH family. {ECO:0000305}.
GO function: L-ascorbic acid binding (IEA); metal ion binding (IEA); phytanoyl-CoA dioxygenase activity (IMP)
GO process: fatty acid metabolic process (IEA)
GO component: plasma membrane (IDA)
Domains: Phytanoyl-CoA dioxygenase

Together, these records describe AT2G01490, phytanoyl-CoA 2-hydroxylase (Arabidopsis thaliana).